Organism: Thermoanaerobacter pseudethanolicus (strain ATCC 33223 / 39E) (Clostridium thermohydrosulfuricum)

Sub-pathway: (R)-pantoate from 3-methyl-2-oxobutanoate
Step 1 of 2: 3-methyl-2-oxobutanoate hydroxymethyltransferase, gene panB (Teth39_1808), UniProt B0KC90, EC 2.1.2.11
  (6R)-5,10-methylene-5,6,7,8-tetrahydrofolate + 3-methyl-2-oxobutanoate + H2O = 2-dehydropantoate + (6S)-5,6,7,8-tetrahydrofolate [RHEA:11824]
  Cofactors: Mg(2+)
  Location: Cytoplasm
  Function: Catalyzes the reversible reaction in which hydroxymethyl group from 5,10-methylenetetrahydrofolate is transferred onto alpha-ketoisovalerate to form ketopantoate.
  Evidence for the pathway: by sequence model

Sub-pathway: beta-alanine from L-aspartate
Step 1 of 1: Aspartate 1-decarboxylase, gene panD (Teth39_1810), UniProt B0KC92, EC 4.1.1.11
  L-aspartate + H(+) = beta-alanine + CO2 [RHEA:19497]
  Cofactors: pyruvate
  Location: Cytoplasm
  Function: Catalyzes the pyruvoyl-dependent decarboxylation of aspartate to produce beta-alanine.
  Evidence for the pathway: by sequence model

Sub-pathway: (R)-pantothenate from (R)-pantoate and beta-alanine
Step 1 of 1: Pantothenate synthetase, gene panC (Teth39_1809), UniProt B0KC91, EC 6.3.2.1
  (R)-pantoate + beta-alanine + ATP = (R)-pantothenate + AMP + diphosphate + H(+) [RHEA:10912]
  Location: Cytoplasm
  Function: Catalyzes the condensation of pantoate with beta-alanine in an ATP-dependent reaction via a pantoyl-adenylate intermediate.
  Evidence for the pathway: by sequence model

Pathway: (R)-pantothenate biosynthesis (cofactor biosynthesis) in Thermoanaerobacter pseudethanolicus (strain ATCC 33223 / 39E) (Clostridium thermohydrosulfuricum).
